interferon regulatory factor 1
KEGG ortholog K09444
Symbol: IRF1

Pathways:
- C-type lectin receptor signaling pathway (map04625)
- TNF signaling pathway (map04668)
- Prolactin signaling pathway (map04917)
- Pertussis (map05133)
- Human papillomavirus infection (map05165)

Diseases:
- Non-small cell lung cancer (H00014)
- Gastric cancer (H00018)
- Disorders of innate immunity (H02525)

Functional classification:
- KEGG Orthology (KO) > Brite Hierarchies > Protein families: genetic information processing > Transcription factors
- Transcription factors > Eukaryotic type > Helix-turn-helix > Tryptophan clusters interferon-regulating factors

Genes in model organisms:
- Homo sapiens (human): IRF1
- Mus musculus (house mouse): Irf1
- Rattus norvegicus (rat): Irf1
- Danio rerio (zebrafish): irf1b

References:
- Bowie ML et al. IRF-1 promotes apoptosis in p53-damaged basal-type human mammary epithelial cells: a model for early basal-type mammary carcinogenesis. Adv Exp Med Biol 617:367-74 (2008) doi:10.1007/978-0-387-69080-3_35
- Maruyama M et al. Sequence of a cDNA coding for human IRF-1. Nucleic Acids Res 17:3292 (1989) PMID:2726461
